MNXR97487: 6-deoxy-5-ketofructose 1-phosphate synthase

Reaction: NADH (MNXM10) + 4,5-diketo-6-deoxyfructose 1-phosphate (MNXM6863) = 1-deoxy-D-threo-hexo-2,5-diulose 6-phosphate (MNXM1974) + NAD(+) (MNXM8)
Not balanced or not checked.
Compounds:
- NADH (MNXM10; chebi:57945), C21H27N7O14P2, charge -2, SMILES NC(=O)C1=CN([C@@H]2O[C@H](COP(=O)([O-])OP(=O)([O-])OC[C@H]3O[C@@H](N4C=NC5=C4N=CN=C5N)[C@H](O)[C@@H]3O)[C@@H](O)[C@H]2O)C=CC1
- 4,5-diketo-6-deoxyfructose 1-phosphate (MNXM6863; biggM:dkdofp)
- 1-deoxy-D-threo-hexo-2,5-diulose 6-phosphate (MNXM1974; chebi:58861), C6H9O8P, charge -2, SMILES CC(=O)[C@@H](O)[C@H](O)C(=O)COP(=O)([O-])[O-]
- NAD(+) (MNXM8; chebi:57540), C21H26N7O14P2, charge -1, SMILES NC(=O)C1=CC=C[N+]([C@@H]2O[C@H](COP(=O)([O-])OP(=O)([O-])OC[C@H]3O[C@@H](N4C=NC5=C4N=CN=C5N)[C@H](O)[C@@H]3O)[C@@H](O)[C@H]2O)=C1

The same reaction in each source database:
- BiGG DKFPS: Nicotinamide adenine dinucleotide + 6-deoxy-5-ketofructose 1-phosphate = H+ + Nicotinamide adenine dinucleotide - reduced + 4,5-diketo-6-deoxyfructose 1-phosphate
- ModelSEED rxn10494 (6-deoxy-5-ketofructose 1-phosphate synthase; DKFPS): NADH + H+ + 4,5-diketo-6-deoxyfructose 1-phosphate = NAD + 6-deoxy-5-ketofructose 1-phosphate
